Curated chemical-gene interactions, Comparative Toxicogenomics Database
Organism: Homo sapiens

Effects on cell and tissue processes:
- the compound results in decreased cell population proliferation, in HL-60 Cells (PMID 28756149)
- the compound results in decreased cell population proliferation, in Jurkat Cells (PMID 28756149)
- the compound results in decreased cell population proliferation, in Blood, Cell Line, Tumor (PMID 28756149)
- the compound results in decreased cell population proliferation, in A549 Cells (PMID 28756149)
- the compound results in decreased cell population proliferation, in Lung, Cell Line, Tumor (PMID 28756149)
- the compound results in decreased cell population proliferation, in HT29 Cells (PMID 28756149)
- the compound results in decreased cell population proliferation, in Colon, Cell Line, Tumor (PMID 28756149)
- the compound results in decreased cell population proliferation, in Stomach, Cell Line, Tumor (PMID 28756149)
- the compound results in decreased cell population proliferation, in Pancreas, Cell Line, Tumor (PMID 28756149)
- the compound results in decreased cell population proliferation, in Breast, Cell Line, Tumor (PMID 28756149)
- the compound results in decreased cell population proliferation, in HeLa Cells (PMID 28756149)
- the compound results in decreased cell population proliferation, in Bone and Bones, Cell Line, Tumor (PMID 28756149)
- the compound results in decreased cell population proliferation, in Skin, Fibroblasts (PMID 28756149)

Compound: hemanthidine (MeSH C083906)
